5-chloro-3-methyl benzene dihydrodiol (cpd22762) in ModelSEED biochemistry

formula C7H9ClO2, charge 0, mass 160.0; SMILES CC1=CC(Cl)=C[C@@H](O)[C@H]1O; InChIKey NNJPFUSOJVYIKX-RQJHMYQMSA-N

Synonyms: (1R,2S)-5-chloro-3-methylcyclohexa-3,5-diene-1,2-diol

MetaCyc CPD-10655

Formed in:
- NADH + O2 + H+ + 1-chloro-3-methylbenzene => NAD + 5-chloro-3-methyl benzene dihydrodiol (rxn25925)
Consumed in:
- NAD + 5-chloro-3-methyl benzene dihydrodiol <=> NADH + H+ + 5-Chloro-3-methylcatechol (rxn25926)